Curated chemical-gene interactions, Comparative Toxicogenomics Database
Organism: organism not stated

The compound results in increased activity of protein:
- ADCY1, ADCY5 (PMID 19922557)
- NR3C1 (PMID 19255438)

The compound affects the splicing of exon:
- CAMKK2 (PMID 22684629)

The compound results in increased expression of protein modified form:
- CRTC2 (PMID 18849969)

The compound results in decreased activity of protein:
- RAF1 (PMID 14975937)

The compound affects the activity of protein:
- TRPV1 (PMID 14506258)

Interactions in context:
- Carbamazepine inhibits the reaction [the compound results in increased activity of ADCY1 protein] (PMID 19922557)
- Carbamazepine inhibits the reaction [the compound results in increased activity of ADCY5 protein] (PMID 19922557)
- the compound results in increased phosphorylation of and results in increased activity of CFTR protein (PMID 25946147)
- [Resveratrol results in increased activity of SIRT1 protein] inhibits the reaction [the compound results in increased expression of CRTC2 protein modified form] (PMID 18849969)
- F2 protein inhibits the reaction [the compound results in increased chemical synthesis of Cyclic AMP] (PMID 22207716)
- the compound inhibits the reaction [IL6 protein results in increased phosphorylation of and results in increased activity of STAT3 protein] (PMID 23782265)
- flavone promotes the reaction [the compound inhibits the reaction [IL6 protein results in increased phosphorylation of and results in increased activity of STAT3 protein]] (PMID 23782265)
- Resveratrol promotes the reaction [the compound inhibits the reaction [IL6 protein results in increased phosphorylation of and results in increased activity of STAT3 protein]] (PMID 23782265)
- Rolipram promotes the reaction [the compound inhibits the reaction [IL6 protein results in increased phosphorylation of and results in increased activity of STAT3 protein]] (PMID 23782265)
- N-(2-(4-bromocinnamylamino)ethyl)-5-isoquinolinesulfonamide inhibits the reaction [the compound affects the activity of TRPV1 protein] (PMID 14506258)

Effects on cell and tissue processes:
- the compound results in increased cAMP biosynthetic process (PMID 20217639)
- [the compound results in increased cAMP biosynthetic process] which results in increased abundance of Cyclic AMP (PMID 20217639)
- Medetomidine inhibits the reaction [[the compound results in increased cAMP biosynthetic process] which results in increased abundance of Cyclic AMP] (PMID 20217639)
- phenethylamine inhibits the reaction [Medetomidine inhibits the reaction [[the compound results in increased cAMP biosynthetic process] which results in increased abundance of Cyclic AMP]] (PMID 20217639)
- Phenylpropanolamine inhibits the reaction [Medetomidine inhibits the reaction [[the compound results in increased cAMP biosynthetic process] which results in increased abundance of Cyclic AMP]] (PMID 20217639)
- Synephrine inhibits the reaction [Medetomidine inhibits the reaction [[the compound results in increased cAMP biosynthetic process] which results in increased abundance of Cyclic AMP]] (PMID 20217639)
- celastrol inhibits the reaction [[[the compound co-treated with CNR2 protein] affects cAMP metabolic process] which results in increased abundance of Cyclic AMP], in HEK293 Cells (PMID 31901889)
- [the compound co-treated with CNR2 protein] affects cAMP metabolic process, in HEK293 Cells (PMID 31901889)
- [[the compound co-treated with CNR2 protein] affects cAMP metabolic process] which results in increased abundance of Cyclic AMP, in HEK293 Cells (PMID 31901889)
- the compound results in decreased cell population proliferation, in Dermis, Fibroblasts (PMID 16687473)
- the compound results in decreased positive regulation of smoothened signaling pathway (PMID 27590029)

Compound: Colforsin (MeSH D005576)
